A KEGG ortholog group

## Functional classification
KEGG Orthology (KO) > Brite Hierarchies > Protein families: genetic information processing > Transcription machinery
KEGG Orthology (KO) > Brite Hierarchies > Protein families: genetic information processing > Membrane trafficking
Transcription machinery > Eukaryotic type > RNA polymerase II system > Coactivators > Others
Membrane trafficking > Autophagy > ER-phagy > ER-phagy recepters

The ortholog described above: calcium-binding and coiled-coil domain-containing protein 1
KEGG ortholog K25828
Symbol: CALCOCO1

## Genes in model organisms
Homo sapiens (human): CALCOCO1
Mus musculus (house mouse): Calcoco1
Rattus norvegicus (rat): Calcoco1
Danio rerio (zebrafish): calcoco1a

## Cross-references
GO: 0030374

## References
Mizuta S et al. CCAR1/CoCoA pair-mediated recruitment of the Mediator defines a novel pathway for GATA1 function. Genes Cells 19:28-51 (2014) PMID:24245781
